Organism: Homo sapiens

Complexes listed under this subunit:
- [this subunit] x2 [PDB; PDB:6yw8, PDB:4edx, PDB:5jz7, PDB:4zbn]

Subunit: NGF